Kinetic measurements of one enzymatic reaction
Homo sapiens: aldehyde dehydrogenase (NAD+) (EC 1.2.1.3), ALDH2 (P05091). Source: Kinetics and Specificity of Human Liver Aldehyde Dehydrogenases toward Aliphatic, Aromatic, and Fused Polycyclic Aldehydes (PMID 8605195).
  - forward direction; tissue liver; pH 9.5, 25 °C; kcat 11.17 ± 0.8333 s^-1, Km(Quinoline-3-carboxaldehyde) 3.3e-07 ± 2e-08 M

Reaction: NAD+ + H2O + Quinoline-3-carboxaldehyde <-> NADH + H+ + Quinoline-3-carboxylate (SABIO-RK)
MetaNetX Reaction: MNXR133065